Relations of Homo sapiens BLVRA in Recon X, through Pathway Commons
The pairs below are inferred automatically from reactions and complexes. Any citations are for those, not for the pair itself.

BLVRA catalyses a step that follows the step catalysed by HMOX1 [PMID 7656592, 7929092, 8117274, 8424666, 8631357, 9380736 and 7 more]; HMOX2 [PMID 7656592, 7929092, 8117274, 8424666, 8631357, 9380736 and 6 more].
BLVRA catalyses a step that precedes the step catalysed by SLCO1B1 [PMID 7656592, 8117274, 9334206, 10358072, 12456881, 12507753].
BLVRA controls consumption of biliverdin(2-) [PMID 7656592, 7929092, 8117274, 8424666, 8631357, 10620517 and 3 more].
BLVRA controls production of bilirubin(2-) [PMID 7656592, 7929092, 8117274, 8424666, 8631357, 10620517 and 3 more].